obafluorin biosynthetic gene cluster from Pseudomonas fluorescens (MIBiG BGC0001710)

Organism: Pseudomonas fluorescens (NCBI taxon 294)
Biosynthetic class: NRPS, Type I
Locus: KX931446.1
Annotation: completeness unknown, quality questionable, entry retired (Duplicate of BGC0001437).

Compounds
- obafluorin: C17H14N2O7, 358.0801 Da; SMILES OC1=C(O)C(=CC=C1)C(=O)N[C@H]1[C@@H](CC2=CC=C(C=C2)N(=O)=O)OC1=O; database ids npatlas:NPA02806

Assembly line
Modules named Unk have no recorded position, so they may be out of order or listed twice.
Module Unk01 on obaI (NRPS type1): adenylation selecting 2,3-dihydroxybenzoic acid
Module Unk02 on obaI (NRPS type1): adenylation selecting (2S,3R)-2-amino-3-hydroxy-4-(4-nitrophenyl)butanoic acid

Genes, in cluster order
- obaA (AQZ26579.1): ObaA. predicted role: regulatory
- obaB (AQZ26580.1): N-acylhomoserine lactone synthase. predicted role: biosynthetic; domains Autoind_synth
- obaC (AQZ26581.1): N-oxygenase
- obaD (AQZ26582.1): 4-Amino-4-deoxychorismate synthase component II. predicted role: biosynthetic, additional
- obaE (AQZ26583.1): 4-Amino-4-deoxychorismate synthase component I. predicted role: biosynthetic, additional
- obaF (AQZ26584.1): 4-Amino-4-deoxychorismate mutase/prephenate dehydrogenase
- obaG (AQZ26585.1): threonine transaldolase PLP-dependent
- obaH (AQZ26586.1): nitrophenylpyruvate decarboxylase ThDP-dependent. predicted role: biosynthetic, additional
- obaI (AQZ26587.1): obafluorin dimodular nonribosomal peptide synthetase. predicted role: biosynthetic; domain order Condensation_Starter - AMP-binding - PCP - Thioesterase - AMP-binding
- obaJ (AQZ26588.1): isochorismatase. predicted role: biosynthetic, additional
- obaK (AQZ26589.1): obafluorin aryl carrier protein. predicted role: biosynthetic, additional; domain order PP-binding
- obaL (AQZ26590.1): 2,3-dihydro-2,3-dihydroxybenzoate dehydrogenase. predicted role: biosynthetic, additional; domain order PKS_KR
- obaM (AQZ26591.1): DAHP synthase
- obaN (AQZ26592.1): isochorismate synthase. predicted role: biosynthetic, additional

References: PMID 28504677

See also: BGC0001437